Reaction: Diadinoxanthin [side 1] + L-ascorbate [side 2] = N-octadecanoylsphinganine [side 1] + L-dehydroascorbic acid [side 2] + H2O [side 2]
Not balanced or not checked. Transport between compartments.

The same reaction in each source database:
- BiGG: H2O H2O [u] + Dehydroascorbate [u] + N-octadecanoylsphinganine [chloroplast] = H+ [u] + L-Ascorbate [u] + Diadinoxanthin [chloroplast]

Names: Diadinoxanthin de-epoxidase

Source identifiers: BiGG DIADINXDE_h
MetaNetX MNXR155827
